MNXR122539: reaction in the MetaNetX namespace

Reaction: 2 thioacrolein = 3-vinyl-[4H]-1,2-dithin
Mass and charge balanced.
Compounds:
- thioacrolein (MNXM13030; chebi:59787), C3H4S, charge 0, SMILES C=CC=S
- 3-vinyl-[4H]-1,2-dithin (MNXM14643; metacycM:CPD-9296), C6H8S2, charge 0, SMILES C=CC1CC=CSS1

The same reaction in each source database:
- MetaCyc RXN-8902: 2 thioacrolein => 3-vinyl-[4H]-1,2-dithin
- ModelSEED rxn48408: 2 prop-2-enethial = 3-vinyl-[4H]-1,2-dithin
